Increase, Cytotoxicity (renal tubular cell) leads to Increase, Regenerative cell proliferation (tubular epithelial cells)
Key event relationship 708, AOP-Wiki
Upstream event: Increase, Cytotoxicity (renal tubular cell)
Downstream event: Increase, Regenerative cell proliferation (tubular epithelial cells)

Part of:
- Alpha2u-microglobulin cytotoxicity leading to renal tubular adenomas and carcinomas (in male rat) (AOP 105)